Curated chemical-gene interactions, Comparative Toxicogenomics Database
Organism: Mus musculus

Interactions in context:
- the compound affects the reaction [Enkephalin, Ala(2)-MePhe(4)-Gly(5)- binds to OPRM1 protein] (PMID 19800397)
- the compound binds to and affects the activity of OPRM1 protein (PMID 19800397)

Compound: Oxymorphone (MeSH D010111)
